Upregulation and downregulation of PD-L1 by YY1 through various factors
Regulation of PD-L1 Expression by YY1 in Cancer: Therapeutic Efficacy of Targeting YY1. Ana Dillen, et al. Cancers (Basel). 2024 Mar;16(6). PMC10968822, F3

Upregulation and downregulation of PD-L1 by YY1 through various factors. YY1 indirectly regulates the expression of PD-L1 through several factors. YY1 plays a dual role in positively or negatively regulating IFN-γ in different cancers. The downregulation of PD-L1 is achieved when YY1 inhibits IFN-γ or COX-2. YY1 activation of IFN-γ leads to the activation of the JAK1 and STAT1 pathways, contributing to the upregulation of PD-L1 expression. Moreover, YY1 inhibition of PTEN activates the PI3K/Akt pathway, and ultimately, mTOR upregulation increases the expression of PD-L1. IL-6 and TGF-β are activated and inhibited, respectively, by YY1, leading to STAT3 upregulation and increased PD-L1 expression

Possible Homo sapiens genes, matched automatically to the figure's text: YY1, PTEN, JAK1, STAT3, MTOR
